Pathway figure: Fatty acid activated PPARG promotes tumorigenicity of prostate cancer cells by up regulating VEGF via PPAR responsive elements of the promoter
Paper: Fatty acid activated PPARγ promotes tumorigenicity of prostate cancer cells by up regulating VEGF via PPAR responsive elements of the promoter. Farzad S. Forootan, et al. Oncotarget. 2016 Feb 23;7(8):9322-9339. PMC4891043, Figure 6
Automatic matches of the figure's words to Homo sapiens gene names (unchecked): KDR, FLT1, VEGFB, TUBE1, FABP5, VEGFC, VEGFA, PGF, SP1, VEGFD

Caption: A. Schematic illustration of “FABP5 (fatty acids)-PPARγ-VEGF” transduction axis. Through this pathway, fatty acids transported by FABP5 can activate PPARγ which ultimately upregulate VEGF. VEGF is a potent antigenic factor which can bind to its receptor VEGFR1 to promote formation of vessel networks that are essential for growth and expansion of the cancer cells. VEGF can also promote directly malignancy of the cancer cells through an autocrine mechanism to simulate the receptor that is highly expressed on the surface of the prostate cancer cells (VEGFR-2) (Gonzalez-Moreno et al, 2010). B. Schematic illustration of inter-relationship between androgen-Sp1/Sp3 (sugars) and FABP5 (fatty acids)- PPARγ signaling routes in up-regulating VEGF in androgen-dependent and androgen-independent prostate cancer cells. The results in this study suggested that in the early stage of prostate cancer, when the cancer cells are still responsive to androgen stimulation, the androgen-Sp1 pathway plays a dominant role in promoting VEGF expression. As the cancer cells gradually reduce their dependency on androgen supply and ultimately lose their responsive to androgen, the role of androgen-Sp1 pathway is gradually reduced and ultimately disappeared in AR-negative or androgen independent cancer cells. Opposite to this androgen-Sp1 pathway, the activity of FABP5-PPARγ-VEGF pathway in low malignant and androgen dependent cells (with low level of FABP5) is very low. But its activity is increased steadily as the increasing level of FABP5 and the malignancy of the cells and becomes dominant in CRPC cells.
